Reaction: dUMP + H2O = 2'-deoxyuridine + phosphate
Mass and charge balanced.
Compounds:
- dUMP (MNXM234; chebi:246422), C9H11N2O8P, charge -2, SMILES O=C1C=CN([C@H]2C[C@H](O)[C@@H](COP(=O)([O-])[O-])O2)C(=O)N1
- H2O (WATER; mnx:WATER), H2O, charge 0, SMILES [H]O[H]
- 2'-deoxyuridine (MNXM492; chebi:16450), C9H12N2O5, charge 0, SMILES O=C1C=CN([C@H]2C[C@H](O)[C@@H](CO)O2)C(=O)N1
- phosphate (MNXM9; chebi:43474), HO4P, charge -2, SMILES [H]OP(=O)([O-])[O-]

The same reaction in each source database:
- BiGG: Deoxyuridine + Phosphate = DUMP C9H11N2O8P + H2O H2O
- BiGG: Deoxyuridine + H+ + Phosphate = DUMP C9H11N2O8P + H2O H2O
- BiGG: Phosphate + Deoxyuridine = H2O H2O + DUMP C9H11N2O8P
- KEGG: dUMP + H2O <=> Deoxyuridine + Orthophosphate
- MetaCyc: dUMP + H2O => 2'-deoxyuridine + phosphate
- Rhea: dUMP + H2O = 2'-deoxyuridine + phosphate
- SABIO-RK: H2O + dUMP = Phosphate + 2'-Deoxyuridine
- ModelSEED: H2O + dUMP = Phosphate + Deoxyuridine
- VMH: Water + dUMP => hydrogenphosphate + Deoxyuridine

Names: 5'-nucleotidase (dUMP); 5'-nucleotidase (dUMP),mitochondrial; 2'-deoxyuridine 5'-monophosphate phosphohydrolase; 2'-Deoxyuridine 5'-monophosphate phosphohydrolase; R02102; dump nucleotidase; NTD1pp; acid phosphatase; 5'-nucleotidase; 5'-deoxynucleotidase
EC numbers: 3.1.3; 3.1.3.-; 3.1.3.2 (acid phosphatase); 3.1.3.31 (Deleted entry); 3.1.3.5 (5'-nucleotidase); 3.1.3.89 (5'-deoxynucleotidase)
Source identifiers: BiGG NTD1, BiGG NTD1_1, BiGG NTD1m, BiGG NTD1pp, KEGG R02102, MetaCyc RXN-14143, Rhea 29355, SABIO-RK 501, ModelSEED rxn01521, ModelSEED rxn29956, VMH NTD1, VMH NTD1m
MetaNetX MNXR102028
